Text mining of the figure suggests these Homo sapiens genes: MSC, BMP2, COL1A1, VEGFA
Text mining of the figure suggests these Mus musculus genes: Msc, Bmp2, Col1a1, Vegfa

Caption: Model describing the relationship of osteoblast-produced Bmp2 and connections to VegfA production and increased microvascularization that serves as a major niche for mesenchymal stem cells. Bmp2 from osteoblasts (Bmp2ob) in an autocrine or cell autonomous manner stimulates osteoblasts to differentiate, produce VegfAob and increase Bmp2ob protein. VegfAob in combination with Angiopoietin 1 stimulates new stable microvascular structures with associated vascular MSCs. Bmp2ob stimulates Bmp2 expression (Bmp2msc) in a paracrine manner in the associated MSCs leading them to differentiate into mature osteoblasts. Endothelial cells could be a source for Bmp2 expression induced by Bmp2 and other BMPs in the bone marrow environment and that increased BMP signaling in endothelial cells or endothelial cell precursors could contribute in a physiological manner to new MSCs through mechanisms similar to that observed in heterotopic ossification pathologies (). Primarily, we propose that Bmp2ob stimulates endogenous Bmp2msc, which collectively drives the MSC to osteoblast differentiation pathway in an intracrine or unconventional secretory mechanism (USM) pathway. VegfA contributes to this lineage commitment of the MSCs into mature osteoblasts ().
Paper: Bmp2 in osteoblasts of periosteum and trabecular bone links bone formation to vascularization and mesenchymal stem cells. Wuchen Yang, et al. J Cell Sci. 2013 Sep 15;126(18):4085-4098. PMC3772385, F8
Pathway figure: Model describing the relationship of osteoblast-produced Bmp2 and connections to VegfA production and increased microvascularization that serves as a major niche for mesenchymal stem cells
